Organism: Homo sapiens
Source: Lambert2018, tfcat annot

Members (156):
- ALX1, ARHGAP35, ARID3A, ARNT2, ARX, ATF3, BACH1, BACH2, BARX2, BCL6, CDX2, CEBPD, CIC, CREB1, CREB3L3, CRX, CTCF, DBP, E2F7, EGR1, ELF2, ELF3, ELF4, ELF5, ESRRA, ESRRG, FEV, FIGLA, FOSL2, FOXI1, FOXK1, FOXL2, FOXO1, FOXO3, GABPA, GATA2, GATA4, GATA5, GCM2, GLI1, GLI3, GSC, GSX1, GSX2, GTF2IRD1, HELT, HES3, HIC1, HOXA5, HOXA7
- HOXA9, HOXB3, HOXC11, HOXC6, HOXD3, IKZF1, IRF1, IRF3, IRF7, IRF8, JUN, JUNB, JUND, KLF1, KLF16, KLF7, KLF9, KMT2A, LHX1, LHX2, MAFA, MAZ, MECOM, MEF2D, MEIS2, MITF, MYBL1, MYT1, MYT1L, MZF1, NEUROD1, NEUROD2, NFATC3, NFE2L1, NFE2L3, NFIC, NFIL3, NFIX, NFKB1, NFYA, NKX2-8, NKX3-1, NR1H3, NR1I3, NR2C1, NR2F2, NR4A3, NR5A2, NR6A1, OVOL1
- PAX1, PAX4, PAX8, PAX9, PBX3, PDX1, PHOX2A, PITX3, PLAG1, PLAGL1, POU3F1, POU3F2, PREB, RARB, RARG, RELA, RORB, SIX1, SIX2, SIX4, SNAI1, SNAI3, SOX10, SOX11, SOX2, SP4, SPI1, SPIC, TBX19, TBX2, TBX20, TBX21, TCF20, TCF3, TEAD2, TFAM, TFAP2A, TFAP2B, TFCP2, TGIF1, THRB, TLX1, TP53, USF1, VEZF1, XBP1, ZBTB14, ZBTB33, ZEB1, ZEB2
- ZFP90, ZIC1, ZIC2, ZIC3, ZNF263, ZNF668

Category: DNA Binding;DNA-Binding: sequence-specific;TF Gene;Transactivation